Text mining of the figure suggests these Homo sapiens genes: CASR, SIRT1, PINK1, RELA, MMP9, MMP2

Caption: Mechanisms of ginsenoside Rg1 in modulating myocardial hypertrophy and fibrosis.Ginsenoside Rg1 (Rg1) inhibits myocardial hypertrophy and fibrosis through Various signaling pathways. A. Inhibiting cardiac hypertrophy: Rg1 inhibits cardiac hypertrophy by activating SIRT1/PGC-1α to regulate FFA and energy metabolism in cardiomyocytes, inhibiting the TNF-α/NF-κB and Ca2+/Calpain-1 signaling pathways, and promoting Akt phosphorylation to suppress the MAPK signaling pathway. B. Modulating myocardial fibrosis: Rg1 regulates myocardial fibrosis by activating the SIRT1/PINK1/Parkin pathway, inhibiting the Ca2+/CaN/NFAT3 pathway, promoting MMP2 secretion, and reducing MMP9 secretion.Abbreviations: SIRT1, Sirtuin-1; PGC-1α, PPAR-gamma coactivator 1-alpha; FFA, free fatty acid; NF-κB, nuclear factor kappa B; MAPK, Mitogen-activated protein kinase; PINK1, PTEN-induced kinase 1; CaN, Calcineurin; NFAT3, Nuclear factor of activated T-cells 3
Paper: Roles and mechanisms of ginsenoside Rg1 in coronary artery disease: Progress and perspectives. Lixiao Zhang, et al. J Ginseng Res. 2025 May;49(3). PMC12125588, F3
Pathway figure: Ginsenoside Rg1 in modulating myocardial hypertrophy and fibrosis
